Reaction: SN-38 (MNXM735019) + 1,4'-bipiperidine-1'-carboxylic acid (MNXM9542) = irinotecan hydrochloride (anhydrous) (MNXM739798) + H2O (WATER)
Not balanced or not checked.
Compounds:
- SN-38 (MNXM735019; chebi:8988), C22H20N2O5, charge 0, SMILES CCC1=C2C=C(O)C=CC2=NC2=C1CN1C(=O)C3=C(C=C21)[C@@](O)(CC)C(=O)OC3
- 1,4'-bipiperidine-1'-carboxylic acid (MNXM9542; chebi:80763), C11H20N2O2, charge 0, SMILES O=C(O)N1CCC(N2CCCCC2)CC1
- irinotecan hydrochloride (anhydrous) (MNXM739798; chebi:5971), C33H39ClN4O6, charge 0, SMILES CCC1=C2CN3C(=O)C4=C(C=C3C2=NC2=CC=C(OC(=O)N3CCC(N5CCCCC5)CC3)C=C21)[C@@](O)(CC)C(=O)OC4.Cl
- H2O (WATER; mnx:WATER), H2O, charge 0, SMILES [H]O[H]

The same reaction in each source database:
- SABIO-RK: H2O + Irinotecan = SN-38 + 1,4'-Bipiperidine-1'-carboxylic acid

Names: carboxylesterase
EC numbers: 3.1.1.1 (carboxylesterase)
Source identifiers: SABIO-RK 12439
MetaNetX MNXR144373
